L-Idonate:NAD oxidoreductase
KEGG reaction R05683

Equation:
L-Idonate + NAD+ <=> 5-Dehydro-D-gluconate + NADH + H+

Compounds:
NAD+ (C00003, C21H28N7O14P2)
NADH (C00004, C21H29N7O14P2)
H+ (C00080, H)
L-Idonate (C00770, C6H12O7)
5-Dehydro-D-gluconate (C01062, C6H10O7)

Substrate-product pairs:
NAD+ / NADH (RC00001)
L-Idonate / 5-Dehydro-D-gluconate (RC00089)

Enzymes:
L-idonate 5-dehydrogenase (EC 1.1.1.264)
L-idonate 5-dehydrogenase (NAD+) (EC 1.1.1.366)

Comment:
see R05684 (NADPH)

Cross-references:
RHEA: 21175
